Htt-Hap1-Dctn1 complex
Organism: Rattus norvegicus
Source: CORUM 5.0

Subunits:
1. Dctn1
2. Hap1
3. Htt